Organism: Rhizobium leguminosarum bv. trifolii (strain WSM2304)

Sub-pathway: AMP from adenine
Step 1 of 1: Adenine phosphoribosyltransferase, gene apt (Rleg2_2775), UniProt B5ZY62, EC 2.4.2.7
  AMP + diphosphate = 5-phospho-alpha-D-ribose 1-diphosphate + adenine [RHEA:16609]
  Location: Cytoplasm
  Function: Catalyzes a salvage reaction resulting in the formation of AMP, that is energically less costly than de novo synthesis.
  Evidence for the pathway: by sequence model

Pathway: AMP biosynthesis via salvage pathway (purine metabolism) in Rhizobium leguminosarum bv. trifolii (strain WSM2304).
